# Mevalonate kinase (At5g27450, UniProt P46086)

Organism: Arabidopsis thaliana
EC: 2.7.1.36

## Reactions catalysed
Mevalonic acid + Adenosine triphosphate => Mevalonic acid-5P + Adenosine diphosphate + Hydrogen Ion
Mevalonic acid + Adenosine triphosphate => Mevalonic acid-5P + Adenosine diphosphate

## Function
Catalyzes the phosphorylation of mevalonate to mevalonate 5-phosphate, a key step in isoprenoid and cholesterol biosynthesis.